Organism: Homo sapiens
Source: CollecTRI2
Regulator class: transcription cofactor
Content: signed links from curated resources and from text mining of abstracts (ExTRI2); counts in brackets are statements of an increase or a decrease

Activated targets (103):
- CCL22 (C-C motif chemokine ligand 22): ExTRI2; PMID 17548598
- EGLN1 (egl-9 family hypoxia inducible factor 1): ExTRI2; PMID 33410354
- MUTYH (mutY DNA glycosylase): ExTRI2; PMID 26063178, 16720376, 11160897
- SSR4 (signal sequence receptor subunit 4): ExTRI2; PMID 12647295
- IL6 (interleukin 6): ExTRI2 (7 up, 0 down); PMID 28751279, 12884291, 30719231, 21030352, 35991317
- NTHL1 (nth like DNA glycosylase 1): ExTRI2; PMID 12519758, 28143930
- BIK (BCL2 interacting killer): ExTRI2; PMID 21945237
- HIF1A (hypoxia inducible factor 1 subunit alpha): ExTRI2 (14 up, 2 down); PMID 33410354, 27535970, 12719791, 25033834, 11562758, 19101986, 36754246, 36551683 and 13 more
- CYBB (cytochrome b-245 beta chain): ExTRI2; PMID 32124937
- CCND1 (cyclin D1): ExTRI2 (5 up, 0 down); PMID 23370007, 19846872, 26081414, 31413178
- CCL2 (C-C motif chemokine ligand 2): ExTRI2, TRRUST (3 up, 0 down); PMID 17045925, 26108661, 20032196
- PAX8 (paired box 8): ExTRI2 (3 up, 0 down); PMID 12173070, 12237116, 11834746, 26650895
- S1PR1 (sphingosine-1-phosphate receptor 1): ExTRI2 (3 up, 0 down); PMID 29609002
- CASP9 (caspase 9): ExTRI2; PMID 21945237
- CDK4 (cyclin dependent kinase 4): ExTRI2; PMID 19846872
- CREB1 (cAMP responsive element binding protein 1): ExTRI2 (2 up, 0 down); PMID 30802716, 21172930
- TGFB1 (transforming growth factor beta 1): ExTRI2 (4 up, 2 down); PMID 26250694, 25858321, 30109782
- CASP4 (caspase 4): ExTRI2; PMID 37316538
- MAPK1 (mitogen-activated protein kinase 1): ExTRI2 (2 up, 0 down); PMID 23370007
- ZEB1 (zinc finger E-box binding homeobox 1): ExTRI2; PMID 37628748
- CCN2 (cellular communication network factor 2): ExTRI2; PMID 26608791
- NQO1 (NAD(P)H quinone dehydrogenase 1): ExTRI2; PMID 12818361
- TDG (thymine DNA glycosylase): ExTRI2 (2 up, 1 down); PMID 11889051, 18805789
- HSP90AA1 (heat shock protein 90 alpha family class A member 1): ExTRI2; PMID 16741950
- CA9 (carbonic anhydrase 9): ExTRI2 (3 up, 0 down); PMID 27535970, 30214007
- ABCC1 (ATP binding cassette subfamily C member 1 (ABCC1 blood group)): ExTRI2; PMID 26961872
- CD19 (CD19 molecule): ExTRI2, TRRUST (2 up, 0 down); PMID 10666449
- BID (BH3 interacting domain death agonist): ExTRI2; PMID 21945237
- KRAS (KRas proto-oncogene, GTPase): ExTRI2; PMID 35286386
- TOMM22 (translocase of outer mitochondrial membrane 22): ExTRI2; PMID 22580151
- GFRA1 (GDNF family receptor alpha 1): ExTRI2 (6 up, 0 down); PMID 19188437, 37523789, 19915696
- IL4 (interleukin 4): ExTRI2 (2 up, 0 down); PMID 12884291
- CAMP (cathelicidin antimicrobial peptide): ExTRI2; PMID 19846872
- MMP14 (matrix metallopeptidase 14): ExTRI2 (4 up, 0 down); PMID 37734913, 31308045
- NOS2 (nitric oxide synthase 2): ExTRI2 (3 up, 1 down); PMID 18028373, 14706822, 27986089, 19074850
- OGG1 (8-oxoguanine DNA glycosylase): ExTRI2 (9 up, 3 down); PMID 23954288, 25268610, 33290564, 11554297, 19674107, 11139613, 18222119, 17126083 and 2 more
- CXCL8 (C-X-C motif chemokine ligand 8): ExTRI2 (12 up, 0 down); PMID 27388124, 17114472, 19376732, 30719231, 19846872, 23967134, 3753398, 21030352
- CD1D (CD1d molecule): ExTRI2; PMID 31134071
- CCL20 (C-C motif chemokine ligand 20): ExTRI2; PMID 19376732
- MCL1 (MCL1 apoptosis regulator, BCL2 family member): ExTRI2; PMID 21945237
- TBC1D4 (TBC1 domain family member 4): ExTRI2; PMID 32668968
- COX6C (cytochrome c oxidase subunit 6C): ExTRI2; PMID 22580151
- JAG1 (jagged canonical Notch ligand 1): ExTRI2 (8 up, 0 down); PMID 23863623, 37283798, 31704837, 28090501, 32234878
- YAP1 (Yes1 associated transcriptional regulator): ExTRI2 (4 up, 0 down); PMID 36045416
- IL1B (interleukin 1 beta): ExTRI2 (2 up, 1 down); PMID 31956225, 33569447, 35991317
- FGFR3 (fibroblast growth factor receptor 3): ExTRI2 (2 up, 0 down); PMID 24329908
- SIPA1 (signal-induced proliferation-associated 1): ExTRI2; PMID 28922540
- DEFB1 (defensin beta 1): ExTRI2; PMID 25815330
- XIAP (X-linked inhibitor of apoptosis): ExTRI2; PMID 21945237
- EBF1 (EBF transcription factor 1): ExTRI2; PMID 14594818
- PROM1 (prominin 1): ExTRI2; PMID 27144437
- BLK (BLK proto-oncogene, Src family tyrosine kinase): ExTRI2, Pavlidis2021 (2 up, 0 down); PMID 14594818
- CTSD (cathepsin D): ExTRI2; PMID 27835927
- PRKDC (protein kinase, DNA-activated, catalytic subunit): ExTRI2; PMID 36894994
- SLC5A5 (solute carrier family 5 member 5): ExTRI2, TRRUST, SIGNOR (7 up, 0 down); PMID 14630715, 26650895
- NFKB1 (nuclear factor kappa B subunit 1): TRRUST; PMID 17045925
- CRP (C-reactive protein): ExTRI2; PMID 20032196
- PRDX5 (peroxiredoxin 5): ExTRI2; PMID 28922540
- FGF2 (fibroblast growth factor 2): ExTRI2 (3 up, 0 down); PMID 24329908
- TFAM (transcription factor A, mitochondrial): ExTRI2; PMID 22580151, 22329793
- CXCL1 (C-X-C motif chemokine ligand 1): ExTRI2; PMID 19376732
- STAT3 (signal transducer and activator of transcription 3): ExTRI2 (9 up, 0 down); PMID 24284961, 23094050, 29991802, 20032196, 36551683, 28825044, 35296074, 37181357 and 3 more
- IL18 (interleukin 18): ExTRI2; PMID 33569447
- SERPINE1 (serpin family E member 1): ExTRI2; PMID 12719791
- AGER (advanced glycosylation end-product specific receptor): ExTRI2; PMID 26125438
- IRF1 (interferon regulatory factor 1): ExTRI2; PMID 37316538
- GDNF (glial cell derived neurotrophic factor): ExTRI2; PMID 37523789
- HHEX (hematopoietically expressed homeobox): ExTRI2; PMID 15062550
- TNFAIP3 (TNF alpha induced protein 3): ExTRI2; PMID 15539619
- PTEN (phosphatase and tensin homolog): ExTRI2 (8 up, 1 down); PMID 18324520, 28986522, 27935858, 36382785, 17479230
- ATR (ATR checkpoint kinase): ExTRI2 (3 up, 0 down); PMID 36200829, 33065487
- PGP (phosphoglycolate phosphatase): ExTRI2; PMID 28106284
- MAP2K6 (mitogen-activated protein kinase kinase 6): ExTRI2; PMID 36205565
- TP53 (tumor protein p53): ExTRI2 (12 up, 4 down); PMID 10523305, 25033834, 15824742, 9119221, 24297337, 18717627, 22172708, 19505426 and 11 more
- SNAI1 (snail family transcriptional repressor 1): ExTRI2; PMID 37628748
- CHEK1 (checkpoint kinase 1): ExTRI2; PMID 36200829
- GREM1 (gremlin 1, DAN family BMP antagonist): ExTRI2 (2 up, 0 down); PMID 30802716
- MPG (N-methylpurine DNA glycosylase): ExTRI2; PMID 20701268, 19449863
- CXCR4 (C-X-C motif chemokine receptor 4): ExTRI2; PMID 17548598
- BCL2L1 (BCL2 like 1): ExTRI2 (3 up, 0 down); PMID 21945237, 29991802, 25548514
- RELA (RELA proto-oncogene, NF-kB subunit): TRRUST; PMID 17045925
- FEN1 (flap structure-specific endonuclease 1): ExTRI2 (2 up, 0 down); PMID 12200445
- BCL2 (BCL2 apoptosis regulator): ExTRI2 (5 up, 1 down); PMID 33502561, 21945237, 19060414, 19074850, 37448293, 25548514, 28946662
- BAX (BCL2 associated X, apoptosis regulator): ExTRI2 (6 up, 3 down); PMID 33502561, 19505426, 18983843, 10523305, 19060414, 37448293, 28946662
- MIR421 (microRNA 421): ExTRI2; PMID 33065487
- VEGFA (vascular endothelial growth factor A): ExTRI2 (6 up, 1 down); PMID 15084519, 15735682, 30906512, 23781133, 36269876, 35005714, 26520369, 24284961 and 5 more
- RET (ret proto-oncogene): ExTRI2; PMID 19915696
- NFE2L2 (NFE2 like bZIP transcription factor 2): ExTRI2 (7 up, 1 down); PMID 33887608, 37621060, 25492865, 33078895, 25452143
- CXCL3 (C-X-C motif chemokine ligand 3): ExTRI2; PMID 36754246
- AKT1 (AKT serine/threonine kinase 1): ExTRI2; PMID 30382076
- COL11A2 (collagen type XI alpha 2 chain): ExTRI2; PMID 21945237
- HIF1AN (hypoxia inducible factor 1 subunit alpha inhibitor): ExTRI2 (2 up, 0 down); PMID 33410354
- APOD (apolipoprotein D): ExTRI2; PMID 20493910
- TWIST1 (twist family bHLH transcription factor 1): ExTRI2; PMID 37628748
- ABCB1 (ATP binding cassette subfamily B member 1): ExTRI2 (6 up, 0 down); PMID 18809583, 20856196
- CDKN1A (cyclin dependent kinase inhibitor 1A): ExTRI2, NTNU Curated (5 up, 8 down); PMID 23874636, 10523305, 18983843, 24297337
- PAX5 (paired box 5): ExTRI2; PMID 14594818, 10666449
- HMOX1 (heme oxygenase 1): ExTRI2 (3 up, 0 down); PMID 25452143, 37621060, 24716135
- BBC3 (BCL2 binding component 3): ExTRI2; PMID 27274063
- RAB3D (RAB3D, member RAS oncogene family): ExTRI2; PMID 28922540
- TG (thyroglobulin): ExTRI2, SIGNOR (3 up, 0 down); PMID 9813166
- PARP1 (poly(ADP-ribose) polymerase 1): ExTRI2 (3 up, 4 down); PMID 16730871, 30989461, 29064327, 25268610, 21127267, 27274063, 31668992
- CCNG1 (cyclin G1): ExTRI2; PMID 10523305

Repressed targets (63):
- JUN (Jun proto-oncogene, AP-1 transcription factor subunit): ExTRI2 (1 up, 1 down); PMID 10441516, 14766249
- NOS3 (nitric oxide synthase 3): ExTRI2; PMID 15472121, 23755229
- NCF1 (neutrophil cytosolic factor 1): ExTRI2; PMID 21725585
- OLR1 (oxidized low density lipoprotein receptor 1): ExTRI2 (0 up, 3 down); PMID 33194052
- NANOG (Nanog homeobox): ExTRI2 (1 up, 1 down); PMID 27144437, 28094306
- FN1 (fibronectin 1): ExTRI2; PMID 25858321
- COL3A1 (collagen type III alpha 1 chain): ExTRI2; PMID 25858321
- HRAS (HRas proto-oncogene, GTPase): ExTRI2 (1 up, 1 down); PMID 15472121
- SYK (spleen associated tyrosine kinase): ExTRI2; PMID 19038866
- HFM1 (helicase for meiosis 1): ExTRI2; PMID 23161013
- GADD45G (growth arrest and DNA damage inducible gamma): ExTRI2; PMID 19268524
- CCL5 (C-C motif chemokine ligand 5): ExTRI2; PMID 17548598
- NOX1 (NADPH oxidase 1): ExTRI2 (0 up, 2 down); PMID 26761793
- IL10 (interleukin 10): ExTRI2 (0 up, 2 down); PMID 31956225, 16936011
- CYP11B2 (cytochrome P450 family 11 subfamily B member 2): ExTRI2, TRRUST, SIGNOR (0 up, 9 down); PMID 22652909, 28515448
- LDLR (low density lipoprotein receptor): ExTRI2; PMID 31320936
- PTGS2 (prostaglandin-endoperoxide synthase 2): ExTRI2 (5 up, 4 down); PMID 20631885, 18715145, 31100475, 24284961, 20498636
- ICAM1 (intercellular adhesion molecule 1): ExTRI2; PMID 33361538
- CAT (catalase): ExTRI2 (2 up, 1 down); PMID 20054488
- NSFL1C (NSFL1 cofactor): ExTRI2; PMID 18717627
- PPARG (peroxisome proliferator activated receptor gamma): ExTRI2 (0 up, 2 down); PMID 36834665
- CDKN2A (cyclin dependent kinase inhibitor 2A): ExTRI2; PMID 29750271
- UNC5C (unc-5 netrin receptor C): ExTRI2; PMID 35009026
- TFF1 (trefoil factor 1): ExTRI2; PMID 19460860
- MAPK8 (mitogen-activated protein kinase 8): ExTRI2; PMID 26934647
- EIF2S1 (eukaryotic translation initiation factor 2 subunit alpha): ExTRI2; PMID 34376225, 37181357
- SHC1 (SHC adaptor protein 1): ExTRI2 (0 up, 5 down); PMID 21467074
- VCAM1 (vascular cell adhesion molecule 1): ExTRI2 (2 up, 10 down); PMID 24213673, 23685156, 16325162, 18206643, 33361538, 31100475, 26964514
- CTNNB1 (catenin beta 1): ExTRI2; PMID 26081414
- MAP1LC3A (microtubule associated protein 1 light chain 3 alpha): ExTRI2; PMID 32641008
- SIRT1 (sirtuin 1): ExTRI2 (5 up, 2 down); PMID 23755229, 24356447, 19934257
- CCL17 (C-C motif chemokine ligand 17): ExTRI2; PMID 17548598
- FOS (Fos proto-oncogene, AP-1 transcription factor subunit): ExTRI2; PMID 14766249
- HMGB1 (high mobility group box 1): ExTRI2; PMID 18715145
- IL1A (interleukin 1 alpha): ExTRI2; PMID 16936011
- NOX4 (NADPH oxidase 4): ExTRI2; PMID 18717627
- LAMC1 (laminin subunit gamma 1): ExTRI2; PMID 25858321
- MYC (MYC proto-oncogene, bHLH transcription factor): ExTRI2 (1 up, 3 down); PMID 26081414, 19401441, 21762700, 21968700, 25498387, 19932678, 19901076, 24595156
- LDHA (lactate dehydrogenase A): ExTRI2; PMID 25656992
- COL4A1 (collagen type IV alpha 1 chain): ExTRI2; PMID 25858321
- CASP3 (caspase 3): ExTRI2 (2 up, 3 down); PMID 33502561, 21945237, 22172708, 15661660, 20637286
- MPO (myeloperoxidase): ExTRI2 (1 up, 1 down); PMID 31100475
- MARCKS (myristoylated alanine rich protein kinase C substrate): ExTRI2; PMID 30918008
- COL1A1 (collagen type I alpha 1 chain): ExTRI2; PMID 25858321
- RAC1 (Rac family small GTPase 1): ExTRI2 (0 up, 7 down); PMID 26761793, 12039869, 33603730, 14599768, 27935858
- DNMT1 (DNA methyltransferase 1): ExTRI2 (1 up, 1 down); PMID 28094306, 28783236
- SREBF1 (sterol regulatory element binding transcription factor 1): ExTRI2; PMID 37894528
- FABP4 (fatty acid binding protein 4): ExTRI2 (0 up, 2 down); PMID 36834665
- PTH (parathyroid hormone): ExTRI2, TRRUST, NTNU Curated (0 up, 6 down); PMID 14633989, 18715144, 11018583, 8942627
- SREBF2 (sterol regulatory element binding transcription factor 2): ExTRI2; PMID 37894528
- PGR (progesterone receptor): ExTRI2; PMID 19460860
- CCR5 (C-C motif chemokine receptor 5): ExTRI2; PMID 17548598
- CEBPA (CCAAT enhancer binding protein alpha): ExTRI2 (0 up, 2 down); PMID 36834665
- HMGCR (3-hydroxy-3-methylglutaryl-CoA reductase): ExTRI2; PMID 37894528
- ATM (ATM serine/threonine kinase): ExTRI2 (1 up, 1 down); PMID 33065487, 36894994
- REN (renin): ExTRI2, NTNU Curated (0 up, 8 down); PMID 12569263, 18715144, 22441348
- ATF4 (activating transcription factor 4): ExTRI2; PMID 37181357
- CXCL10 (C-X-C motif chemokine ligand 10): ExTRI2; PMID 17548598
- POLB (DNA polymerase beta): ExTRI2 (1 up, 1 down); PMID 15078879, 16199212, 21172930, 30906512
- DYNC1H1 (dynein cytoplasmic 1 heavy chain 1): ExTRI2; PMID 18717627
- HK2 (hexokinase 2): ExTRI2; PMID 25656992
- CCR1 (C-C motif chemokine receptor 1): ExTRI2; PMID 17548598
- TNF (tumor necrosis factor): ExTRI2 (2 up, 2 down); PMID 19846872, 31956225, 35296074, 33569447, 32668968

Targets with no sign in the literature, given a positive sign by the database's default rules (44):
- TNFRSF1A (TNF receptor superfamily member 1A): ExTRI2; PMID 26964514
- TTF1 (transcription termination factor 1): ExTRI2; PMID 11834746
- ITGA1 (integrin subunit alpha 1): ExTRI2; PMID 28922540
- ALOX5 (arachidonate 5-lipoxygenase): ExTRI2; PMID 17018618
- CD274 (CD274 molecule): ExTRI2; PMID 33964809
- CYBA (cytochrome b-245 alpha chain): ExTRI2; PMID 27935858
- AXIN1 (axin 1): ExTRI2; PMID 35780128
- MMP1 (matrix metallopeptidase 1): ExTRI2; PMID 19074850
- TNFAIP2 (TNF alpha induced protein 2): ExTRI2; PMID 28922540
- FAS (Fas cell surface death receptor): ExTRI2; PMID 18983843
- ESR1 (estrogen receptor 1): ExTRI2; PMID 19460860
- LAMP2 (lysosome associated membrane protein 2): ExTRI2; PMID 37719963
- SOX2 (SRY-box transcription factor 2): ExTRI2; PMID 35059870
- RAD51 (RAD51 recombinase): ExTRI2; PMID 30301882
- PKD1P1 (polycystin 1, transient receptor potential channel interacting pseudogene 1): ExTRI2; PMID 32778141
- GADD45A (growth arrest and DNA damage inducible alpha): ExTRI2; PMID 24459704
- EGR1 (early growth response 1): ExTRI2; PMID 8466649
- NKX2-1 (NK2 homeobox 1): ExTRI2; PMID 11834746
- TXNRD1 (thioredoxin reductase 1): ExTRI2; PMID 25452143
- SOCS3 (suppressor of cytokine signaling 3): ExTRI2; PMID 20032196
- CD79A (CD79a molecule): ExTRI2; PMID 30705092, 8641803
- P4HB (prolyl 4-hydroxylase subunit beta): ExTRI2; PMID 23148211
- BRAF (B-Raf proto-oncogene, serine/threonine kinase): ExTRI2; PMID 35136031
- DICER1 (dicer 1, ribonuclease III): ExTRI2; PMID 35876890
- H2AX (H2A.X variant histone): ExTRI2; PMID 33065487
- CD44 (CD44 molecule (IN blood group)): ExTRI2; PMID 21968700
- XRCC1 (X-ray repair cross complementing 1): ExTRI2; PMID 25268610
- SNCA (synuclein alpha): ExTRI2; PMID 35710046
- NRF1 (nuclear respiratory factor 1): ExTRI2; PMID 22580151
- GCNT2 (glucosaminyl (N-acetyl) transferase 2 (I blood group)): ExTRI2; PMID 35780128
- CDK6 (cyclin dependent kinase 6): ExTRI2; PMID 37719963
- RPS3 (ribosomal protein S3): ExTRI2; PMID 18973764
- JUND (JunD proto-oncogene, AP-1 transcription factor subunit): ExTRI2; PMID 19074850
- GSTM1 (glutathione S-transferase mu 1): ExTRI2; PMID 25452143
- COMMD7 (COMM domain containing 7): ExTRI2; PMID 28922540
- MIR130B (microRNA 130b): ExTRI2; PMID 35876890
- NLRP3 (NLR family pyrin domain containing 3): ExTRI2; PMID 33569447
- MCU (mitochondrial calcium uniporter): ExTRI2; PMID 23086203
- CASP1 (caspase 1): ExTRI2; PMID 33569447
- CDH1 (cadherin 1): ExTRI2; PMID 34210327
- MTOR (mechanistic target of rapamycin kinase): ExTRI2; PMID 34376225
- MIR33A (microRNA 33a): ExTRI2; PMID 35876890
- SMAD3 (SMAD family member 3): ExTRI2; PMID 35780128
- NEIL3 (nei like DNA glycosylase 3): ExTRI2; PMID 36037088, 37034403

Regulator: APEX1 (apurinic/apyrimidinic endodeoxyribonuclease 1)
